Fabrication and mechanism of GML for enhanced wound repair
Fibroblast-Targeted Nanodelivery Systems: Mechanisms of Collagen Remodeling Regulation and Novel Strategies for Scar Repair. Junshan Lan, et al. Pharmaceutics. 2026 Feb;18(2). PMC12943864, F7

Fabrication and mechanism of GML for enhanced wound repair. The GML hydrogel promotes fibroblast migration and cytoskeletal remodeling via the PI3K/AKT/Rac1 signaling pathway, accelerating tissue regeneration and collagen remodeling. Reprinted with permission from Ref. [103]

Candidate Mus musculus genes, from OCR of the figure and alias matching: spc, Gml, Rac1
